A KEGG ortholog group

Functional classification
* KEGG Orthology (KO) > Brite Hierarchies > Protein families: signaling and cellular processes > Transporters
* Enzymes > 1. Oxidoreductases > 1.17  Acting on CH or CH2 groups > 1.17.99  With unknown physiological acceptors > 1.17.99.10  steroid C-25 hydroxylase
* Transporters > Other transporters > Transmembrane electron carriers

The ortholog described above: steroid C-25 hydroxylase beta subunit
KEGG ortholog K24714
Symbol: s25dB
EC: 1.17.99.10

Cross-references
* COG: COG:1140
* TC: 5.A.3

References
* Dermer J and Fuchs G. Molybdoenzyme that catalyzes the anaerobic hydroxylation of a tertiary carbon atom in the side chain of cholesterol. J Biol Chem 287:36905-16 (2012) doi:10.1074/jbc.M112.407304
